Uncharacterized protein YiiD (yiiD, b3888, UniProt P0ADQ2)

Organism: Escherichia coli K-12 MG1655
EC: 2.3.1.-
General function: N-acetyltransferase activity

Gene Ontology
Function: N-acetyltransferase activity